5-Aminopentanoate (cpd00339) in ModelSEED biochemistry

formula C5H11NO2, charge 0, mass 117.0; SMILES [NH3+]CCCCC(=O)[O-]; InChIKey JJMDCOVWQOJGCB-UHFFFAOYSA-N

Synonyms: 5-Aminopentanoic acid; 5-Aminovaleric acid; 5-aminopentanoic acid; 5-aminovalerate; 5-aminovaleric acid; 5-ammoniopentanoate; 5-azaniumylpentanoate; d-amino-N-valeric acid

KEGG C00431; MetaCyc 5-AMINOPENTANOATE; ChEBI 356010; BiGG 5aptn

Formed in:
- H2O + 5-Aminopentanamide <=> NH3 + 5-Aminopentanoate (rxn01630, EC 3.5.1.30)
- H2O + 5-Acetamidopentanoate <=> Acetate + 5-Aminopentanoate (rxn01632, EC 3.5.1.-, 3.5.1.63)
- H+ [outside] + 5-Aminopentanoate [outside] <=> H+ [inside] + 5-Aminopentanoate [inside] (rxn12566)
- D-Proline + Dihydrolipoate => 5-Aminopentanoate + (R)-Lipoic acid (rxn15368, EC 1.21.4.1)
- NADH + H+ + D-Proline <=> NAD + 5-Aminopentanoate (rxn20606, EC 1.21.4.1)
- H2O2 + 2-Oxo-6-aminocaproate => H2O + CO2 + 5-Aminopentanoate (rxn24718)
- H2O + NAD + 5-Aminopentanal => NADH + 2 H+ + 5-Aminopentanoate (rxn55097)
Consumed in:
- 2-Oxoglutarate + 5-Aminopentanoate <=> L-Glutamate + 5-Oxopentanoate (rxn01631, EC 2.6.1.48)
- 5-Aminopentanoate + Lipoate <=> D-Proline + Dihydrolipoate (rxn02029, EC 1.21.4.1, 1.4.1.12)
- NADH + 2 H+ + 5-Aminopentanoate => 2 H2O + NAD + Piperideine (rxn12742, EC 1.5.1.-)
- H+ + 5-Aminopentanoate + Oxidized-PrdC-Proteins <=> D-Proline + Reduced-PrdC-Proteins (rxn46383, EC 1.21.4.1)
- 5-Aminopentanoate + [PrdC protein]-Se-L-selenocysteinyl-S-L-cysteine <=> D-Proline + [PrdC protein]-L-selenocysteine/L-cysteine (rxn48778)
- 11 NADPH + Acetyl-CoA + 17 H+ + 7 Malonyl-CoA + 5-Aminopentanoate => 6 H2O + 11 NADP + 8 CoA + 7 CO2 + wortmanamide A (rxn56172)
- 13 NADPH + Acetyl-CoA + 20 H+ + 8 Malonyl-CoA + 5-Aminopentanoate => 7 H2O + 13 NADP + 9 CoA + 8 CO2 + wortmanamide B (rxn56173)